IFNW1 (Homo sapiens): relations recorded in Comparative Toxicogenomics Database
Pathway Commons computed the links between genes from records about chemicals. Many just mean that two genes share a chemical or a treatment in the cited papers.

IFNW1 is affected by CGP 52608 [PMID 28238834]; benzo[a]pyrene [PMID 22316170].
IFNW1 is in a complex with RORA.